Equation: (3R)-atrochrysone 2-carbonyl-[ACP] + H2O = (3R)-atrochrysone 2-carboxylate + holo-[ACP] + H(+)
Left side:
- (3R)-atrochrysone 2-carbonyl-[ACP]: GENERIC:20479; reactive part O-{[(3R)-atrochrysone 2-carboxyl]pantetheine-4'-phosphoryl}-L-serine residue (CHEBI:234110)
- H2O [water]: CHEBI:15377; formula H2O, charge 0; SMILES O
Right side:
- (3R)-atrochrysone 2-carboxylate [(3R)-atrochrysone carboxylate]: CHEBI:234107; formula C16H13O7, charge -1; SMILES C[C@@]1(O)Cc2cc3cc(O)cc(O)c3c(O)c2C(=O)C1C(=O)[O-]
- holo-[ACP]: GENERIC:9685; reactive part O-(pantetheine-4'-phosphoryl)-L-serine residue (CHEBI:64479)
- H(+) [hydron]: CHEBI:15378; formula H, charge 1; SMILES [H+]
Reaction SMILES (left to right): *N[C@@H](COP(=O)([O-])OCC(C)(C)[C@@H](O)C(=O)NCCC(=O)NCCSC(=O)C1C(=O)C2=C(C=C3C=C(O)C=C(O)C3=C2O)C[C@@]1(C)O)C(*)=O.[H]O[H]>>C[C@@]1(O)CC2=C(C(=O)C1C(=O)[O-])C(O)=C1C(O)=CC(O)=CC1=C2.*N[C@@H](COP(=O)([O-])OCC(C)(C)[C@@H](O)C(=O)NCCC(=O)NCCS)C(*)=O.[H+]
Status: approved, chemically balanced.

Enzymes curated in Swiss-Prot (20 proteins, 19 organisms):
- Aspergillus novofumigatus (strain IBT 16806): nsrC (A0A2I1C3U0; physiological direction left-to-right; experimental; PMID:32105084)
- Aspergillus terreus (strain NIH 2624 / FGSC A1156): gedB (Q0CCY4; physiological direction left-to-right; experimental; PMID:19549600)
- Diaporthe helianthi: DHEL01_v203953 (A0A2P5I554; physiological direction left-to-right; experimental; PMID:31028901)
- Eutypa lata (strain UCR-EL1) (Grapevine dieback disease fungus) (Eutypa armeniacae): UCREL1_5774 (M7TBG7; physiological direction left-to-right; experimental; PMID:31028901)
- Fulvia fulva (Tomato leaf mold) (Passalora fulva): claF (P0CU68; physiological direction left-to-right; experimental; PMID:27274078)
- Hypoxylon sp. (strain EC38): K449DRAFT_408635 (P0DY61; physiological direction left-to-right; experimental; PMID:31028901)
- Rasamsonia emersonii (strain ATCC 16479 / CBS 393.64 / IMI 116815): T310_8111 (A0A0F4YI33; physiological direction left-to-right; experimental; PMID:31028901)
- Stemphylium lycopersici (Tomato gray leaf spot disease fungus) (Thyrospora lycopersici): DDE83_006652 (A0A364MYA3; physiological direction left-to-right; experimental; PMID:31028901)
- Aspergillus aculeatus (strain ATCC 16872 / CBS 172.66 / WB 5094): AacuM (A0A1L9WLF1; physiological direction left-to-right; by similarity)
- Aspergillus chevalieri (Eurotium chevalieri): AcTE (A0A7R7ZLL0; physiological direction left-to-right; curator inference; PMID:36648527)
- Aspergillus fumigatus (strain ATCC MYA-4609 / CBS 101355 / FGSC A1100 / Af293) (Neosartorya fumigata): encB (Q4W945; physiological direction left-to-right; by similarity); tpcB (Q4WQZ6; physiological direction left-to-right; by similarity)
- Aspergillus nidulans (strain FGSC A4 / ATCC 38163 / CBS 112.46 / NRRL 194 / M139) (Emericella nidulans): mdpF (Q5BH31; physiological direction left-to-right; curator inference; PMID:20139316)
- Claviceps purpurea (strain 20.1) (Ergot fungus) (Sphacelia segetum): CPUR_05436 (M1WCF7; physiological direction left-to-right; curator inference; PMID:28955461)
- Cryptosporiopsis sp. (strain 8999): dmxR1 (A0A4P8DJU1; physiological direction left-to-right; by similarity)
- Escovopsis weberi: emoB (A0A0M9VUI4; physiological direction left-to-right; by similarity)
- Paecilomyces divaricatus (Penicillium divaricatum): AgnL7 (A0A411PQM3; physiological direction left-to-right; curator inference; PMID:30746079)
- Pestalotiopsis fici (strain W106-1 / CGMCC3.15140): ptaB (A0A067XMV3; physiological direction left-to-right; curator inference; PMID:24302702)
- Pseudocercospora fijiensis (strain CIRAD86) (Black leaf streak disease fungus) (Mycosphaerella fijiensis): MYCFIDRAFT_190111 (M3ANL0; physiological direction left-to-right; curator inference; PMID:30735556)
- Talaromyces sp: phlA (P0DYC1; physiological direction left-to-right; curator inference; PMID:35274920)

Literature: PMID:19549600, PMID:27274078, PMID:36507600

Enzyme classification: EC 3.1.2.34, atrochrysone-2-carbonyl-[acyl-carrier protein] thioesterase
Cross-references: MetaCyc RXN-21592; KEGG R13621
Rhea entry RHEA:64236.
